FAR7 (SGD:S000001904)
GO-CAM causal activity model. Organism: Saccharomyces cerevisiae S288C.

Annotated activities:
- FAR7 acts in re-entry into mitotic cell cycle after pheromone arrest [genetic interaction, mutant phenotype: PMID 12588993]
- FAR7 has no recorded molecular function [no data found: GO_REF:0000015]
Other statements:
- FAR7 (located in cytosol) [high throughput direct assay: PMID 26928762]
- FAR7 (located in endoplasmic reticulum) [direct assay: PMID 23625923]